Pathway figure: The acetate/mevalonate pathway for the formation of IPP, the basic five-carbon unit of terpenoid biosynthesis
Paper: Current approaches toward production of secondary plant metabolites. Md. Sarfaraj Hussain, et al. J Pharm Bioallied Sci. 2012 Jan-Mar;4(1):10-20. PMC3283951, F5
Automatic matches of the figure's words to Homo sapiens gene names (unchecked): HCCS, CS, KLHL27

Caption: The acetate/mevalonate pathway for the formation of IPP, the basic five-carbon unit of terpenoid biosynthesis. Synthesis of each IPP unit requires three molecules of acetyl-CoA
